A lipid-related gene of Drosophila melanogaster (LIPID MAPS Proteome Database).

GO function: galactosylgalactosylxylosylprotein 3-beta-glucuronosyltransferase activity (IEA)
GO component: membrane (IEA)
Domains: Glycosyl transferase, family 43; Nucleotide-diphospho-sugar transferases

Together, these records describe GlcAT-P, CG6207 gene product from transcript CG6207-RE (Drosophila melanogaster).